Ligand: [Leu14, ψ 13-14)]bombesin
Type: peptide

Targets:
BB2 receptor [GRPR] (antagonist; pIC50 8.1-8.1; human; PMID 19463875)
BB2 receptor [GRPR] (antagonist; pKi 8.1; human; PMID 7838118)